FBXL20: pathway-derived functional interactions
Reactome functional interaction network. Organism: Homo sapiens.

FBXL20 acts on [catalysis, same complex, shared input] UBE2A.
FBXL20 acts on and is acted on by [catalysis, same complex, shared input] CCDC22, COMMD1, CUL1, DCUN1D3, RBX1, RPS27A, SKP1, UBA52, UBB, UBC.
FBXL20 acts on and is acted on by [catalysis, shared input] BTRC, CCNF, DTX3L, FBXL12, FBXL13, FBXL14, FBXL15, FBXL16, FBXL18, FBXL19, FBXL21P, FBXL22, FBXL3, FBXL4, FBXL5, FBXL7, FBXL8, FBXO10, FBXO11, FBXO15, FBXO17, FBXO2, FBXO21, FBXO22, FBXO27, FBXO30, FBXO31, FBXO32, FBXO4, FBXO40, FBXO41, FBXO44, FBXO6, FBXO7, FBXO9, FBXW10, FBXW11, FBXW12, FBXW2, FBXW4, FBXW5, FBXW7, FBXW8, FBXW9, HECTD2, HERC5, HERC6, HUWE1, LMO7, LONRF1, MIB2, MYLIP, NEDD4L, RBBP6, RBCK1, RLIM, RNF114, RNF115, RNF144B, RNF19A, RNF19B, RNF213, RNF217, SIAH1, SIAH2, SKP2, SMURF2, SPSB1, TRIM21, TRIM36, TRIM69, TRIP12, UBR2, UNKL, WSB1, ZNRF1, ZNRF2.
FBXL20 is acted on by [catalysis, inhibition, same complex, shared input] DCUN1D1, NEDD8, UBE2M.
FBXL20 is acted on by [catalysis] COPS2, COPS3, COPS4, COPS5, COPS6, COPS7A, COPS7B, COPS8, GPS1.
FBXL20 is functionally linked, without direction, to [same complex, shared input] CAND1.